ATTENUATION OF MULTI-TARGETED PROLIFERATION-LINKED SIGNALING BY 3,3′-DIINDOLYLMETHANE (DIM): FROM BENCH TO CLINIC
ATTENUATION OF MULTI-TARGETED PROLIFERATION-LINKED SIGNALING BY 3,3′-DIINDOLYLMETHANE (DIM): FROM BENCH TO CLINIC. Sanjeev Banerjee, et al. Mutat Res. ;728(0):47-66. PMC4120774, F6

Multiple growth factor receptors are activated at the cell surface during cancer. Activation of these receptors activates several downstream signaling pathways. Among these pathways the Ras-MAPK, the P13K-Akt, mTOR and NF-κB pathways are of significance and targets of DIM. By dephosphorylating these molecules, DIM modulates downstream signaling pathways impinging on proliferation, angiogenesis and apoptosis. NF-kB pathway is inactive as a result of the binding of p50 and p65 to IκB. When IκB is phosphorylated by IKKs and degraded, p50 and p65 are set free and are translocated into the nucleus to activate a specific set of genes. This pathway has been shown to be inhibited both in vitro and in vivo by DIM. Activation of AP-1 is primarily mediated by MAPK, especially through the phosphorylation by c-Jun N-terminal kinase (JNK), which leads to translocation of AP-1 and subsequent transcriptional activation of target genes

Possible Homo sapiens genes, matched automatically to the figure's text: PDK1, PDK2, MTOR
